Glycan: (GlcNAc)2 (LFuc)1 (Man)3 (Xyl)1 (Asn)1
KEGG glycan G10665

[Properties]
* Mass: 1171.1 (Asn)
* Composition: (GlcNAc)2 (LFuc)1 (Man)3 (Xyl)1 (Asn)1

[Pathways]
* Various types of N-glycan biosynthesis (map00513)
* Metabolic pathways (map01100)

[References]
* Shaw GS et al. Sequence specific analysis of the heterogeneous glycan chain from peanut peroxidase by 1H-NMR spectroscopy. Phytochemistry 53:135-44 (2000) PMID:10656421
* Fournet B et al. Primary structure of an N-glycosidic carbohydrate unit derived from Sophora japonica lectin. Eur J Biochem 166:321-4 (1987) PMID:3609011
